Target family: PITSLRE subfamily
Class: enzyme

Members:
cyclin dependent kinase 11A: CDK11A (cyclin dependent kinase 11A)
cyclin dependent kinase 11B: CDK11B (cyclin dependent kinase 11B)